Possible Homo sapiens genes, matched automatically to the figure's text: HIF3A, HIF1A, EPAS1, ARNT2, ARNT

Caption: M06-2X free energies (kcal/mol) for hydroboration of methyl allenylcarboxylate with 1R (series a) and 9-BBN (series b; data in parenthesis are for 9-BBN).
Paper: Enantio- and Diastereoselective Synthesis of syn-β-Hydroxy-α-Vinyl Carboxylic Esters via Reductive Aldol Reactions of Ethyl Allenecarboxylate with 10-TMS-9-Borabicyclo[3.3.2]decane and DFT Analysis of the Hydroboration Pathway. Jeremy Kister, et al. Org Lett. ;15(21):10.1021/ol4025277. PMC3849616, S2
Pathway figure: M06-2X free energies (kcal/mol) for hydroboration of methyl allenylcarboxylate with 1R (series a) and 9-BBN (series b; data in parenthesis are for 9-BBN)
